CIV subunits
Mus musculus, MitoCarta3.0 (Rath et al. 2021, PMID:33174596)

Parent terms: is a Complex IV

Members (21):
- Cox4i1 (cytochrome c oxidase subunit 4I1): (inner membrane)
- Cox4i2 (cytochrome c oxidase subunit 4I2): (inner membrane)
- Cox5a (cytochrome c oxidase subunit 5A): (inner membrane)
- Cox5b (cytochrome c oxidase subunit 5B): (inner membrane)
- Cox6a1 (cytochrome c oxidase subunit 6A1): (inner membrane)
- Cox6a2 (cytochrome c oxidase subunit 6A2): (inner membrane)
- Cox6b1 (cytochrome c oxidase, subunit 6B1): (inner membrane)
- Cox6b2 (cytochrome c oxidase subunit 6B2): (inner membrane)
- Cox6c (cytochrome c oxidase subunit 6C): (inner membrane)
- Cox7a1 (cytochrome c oxidase subunit 7A1): (inner membrane)
- Cox7a2 (cytochrome c oxidase subunit 7A2): (inner membrane)
- Cox7a2l (cytochrome c oxidase subunit 7A2 like): (inner membrane)
- Cox7b (cytochrome c oxidase subunit 7B): (inner membrane)
- Cox7c (cytochrome c oxidase subunit 7C): (inner membrane)
- Cox8a (cytochrome c oxidase subunit 8A): (inner membrane)
- Cox8b (cytochrome c oxidase subunit 8B): (inner membrane)
- Cox8c (cytochrome c oxidase subunit 8C): (inner membrane)
- Coxfa4 (cytochrome c oxidase associated subunit FA4): (inner membrane)
- mt-Co1 (cytochrome c oxidase I, mitochondrial): (inner membrane)
- mt-Co2 (cytochrome c oxidase II, mitochondrial): (inner membrane)
- mt-Co3 (cytochrome c oxidase III, mitochondrial): (inner membrane)
